DNA Interstrand Cross-Linkers (DNA interstrand cross-linkers)
Signalling relations curated in SPIKE. Organism: Homo sapiens.
J. Am. Chem. Soc., 1996, 118 (42), pp 10041-10051

Downstream: DNA Interstrand Cross-Linkers activates (+) ICL [Millard 2004, PMID 15358058]